KLHL6
Organism: Homo sapiens
Identifier: Q8WZ60
Protein name: Kelch-like protein 6

Regulation collected from pathway and interaction resources:
AR (Androgen receptor) regulates transcription of KLHL6 [HTRIdb; PMID 20610535]
FOXP3 (Forkhead box protein P3) regulates transcription of KLHL6 [HTRIdb; PMID 20554955]
Binding partners, no direction known: NUDCD3 [HINT, IntAct; PMID 33961781, 25036637]

Intercellular roles and location: intracellular